EC 4.2.3.226: (+)-2-epi-prezizaene synthase

Class: Lyases (EC 4.-.-.-) > Carbon-oxygen lyases (EC 4.2.-.-) > Acting on phosphates (EC 4.2.3.-)
Reaction catalysed:
- (2Z,6E)-farnesyl diphosphate = (+)-2-epi-prezizaene + diphosphate
Rhea reactions: (2Z,6E)-farnesyl diphosphate = (+)-2-epi-prezizaene + diphosphate (RHEA:31415)
Comments:
- The enzyme occurs in plants.
- The initial cyclization product is a (7R)-beta-bisabolyl cation.
- The major final product is (+)-2-epi-prezizaene.
- Other products are (-)-alpha-cedrene (cf. EC 4.2.3.227), small amounts of (-)-beta-curcumene, and other sesquiterpenes with less than 10% yield.
- The enzyme also catalyzes the reaction of EC 4.2.3.61.
Cofactors recorded on its proteins: Mg(2+) (1)
Pathways recorded on its proteins:
- Secondary metabolite biosynthesis; terpenoid biosynthesis (1)

Swiss-Prot proteins (1 in 1 organisms):
- Nicotiana tabacum (Common tobacco): EAS3 (Q40577)
